Ortholog: [protein]-L-lysine N-acetyltransferase
KEGG ortholog K09181
Symbol: patZ
EC: 2.3.1.338

## Functional classification
  KEGG Orthology (KO) > Not Included in Pathway or Brite > Unclassified: metabolism > Others

## Genes in model organisms
  Escherichia coli K-12 MG1655: patZ

## Cross-references
  COG: COG1042 COG1670

## References
  Liang W et al. Acetylation regulates the stability of a bacterial protein: growth stage-dependent modification of RNase R. Mol Cell 44:160-6 (2011) PMID:21981926
